EC 1.1.1.11: D-arabinitol 4-dehydrogenase (BRENDA)
Synonyms: aArDH, arabitol dehydrogenase, ArDH, D-arabitol dehydrogenase, D-xylulose-forming D-arabitol dehydrogenase, dehydrogenase, D-arabinitol, NAD-dependent D-arabitol dehydrogenase
BRENDA pathways: degradation of sugar alcohols; ethanol fermentation
KEGG pathways: Biosynthesis of secondary metabolites; Fatty acid degradation; Fructose and mannose metabolism; Glycerolipid metabolism; Glycolysis / Gluconeogenesis; Microbial metabolism in diverse environments; Pentose and glucuronate interconversions; Pyruvate metabolism
MetaCyc pathways: D-arabinitol degradation I; D-arabinose degradation V; acetaldehyde biosynthesis I; acetylene degradation (anaerobic); cytidine-5'-diphosphate-glycerol biosynthesis; ethanol degradation I; ethanol degradation II; ethanolamine utilization; glycerol degradation II; glycerol degradation V; heterolactic fermentation; mixed acid fermentation; pyruvate fermentation to ethanol I; pyruvate fermentation to ethanol II; pyruvate fermentation to ethanol III; superpathway of fermentation (Chlamydomonas reinhardtii)

Wong, B.; Murray, J.S.; Castellanos, M.; Croen, K.D. D-Arabitol metabolism in Candida albicans: studies of the biosynthetic pathway and the gene that encodes NAD-dependent D-arabitol dehydrogenase (1993), J. Bacteriol., 175, 6314-6320.
Organisms: Candida albicans, Candida albicans B331
Protein: and strains WO-1, 1006, 1001 [Candida albicans, Candida albicans B331]
Natural substrates and products: D-arabinitol + NAD+ -> D-ribulose + NADH + H+ [Candida albicans, Candida albicans B331]
Specific activity: 0.17 µmol/min/mg (lysates of Escherichia coli, transformed with enzyme gene) [Candida albicans]; 0.37 µmol/min/mg (lysates of Saccharomyces cerevisiae, transformed with enzyme gene) [Candida albicans]
Subunits: x * 30643, calculated from gene sequence [Candida albicans]
Molecular weight: 30643 Da (x * 30643, calculated from gene sequence) [Candida albicans]
Cloning: gene over-expressed in S. cerevisiae BWG 1-7A and in Escherichia coli JM109, DH5-alpha [Candida albicans]

Quong, M.W.; Miyada, C.G.; Switchenko, A.C.; Goodman, T.C. Identification, purification, and characterization of a D-arabinitol-specific dehydrogenase from Candida tropicalis (1993), Biochem. Biophys. Res. Commun., 196, 1323-1329.
Organisms: Candida tropicalis
Natural substrates and products: D-arabinitol + NAD+ -> D-ribulose + NADH + H+
Substrates and products: Galactitol + NAD+ -> ? (1.6% activity); L-Xylulose + NADH -> ? (3% activity); no activity with D-mannitol; Xylitol + NAD+ -> ? (5% activity)
Cofactors: NAD+; NADH
Metals and ions: Mg2+ (1-5 mM increases activity about 50%, also enhances stability)
KM: 0.12 mM for NAD+; 39.8 mM for D-arabinitol
Specific activity: 96 µmol/min/mg
Subunits: x * 31000, SDS-PAGE
Molecular weight: 31000 Da (x * 31000, SDS-PAGE)
pH optimum: 6.5 (optimal activity, reduction)
pH range: 10-11 (enzyme activity increases with increasing pH, measurements above pH 11.0 not feasible)
pH stability: 6-9.5 (more labile at increasing pH from 6.0-9.5)
Stability: Mg2+ stabilizes

Neuberger, M.S.; Patterson, R.A.; Hartley, B.S. Purification and properties of Klebsiella aerogenes D-arabitol dehydrogenase (1979), Biochem. J., 183, 31-42.
Organisms: Klebsiella aerogenes
Protein: i.e. Klebsiella pneumoniae, gene expression in Escherichia coli K12
Natural substrates and products: D-arabinitol + NAD+ -> D-xylulose + NADH + H+
Substrates and products: D-mannitol + NAD+ -> D-fructose + NADH + H+
Cofactors: NAD+
KM: 0.04 mM for NAD+; 20 mM for D-arabinitol; 70 mM for D-mannitol
Specific activity: 37.1 µmol/min/mg
Subunits: monomer (1 * 46500, SDS-PAGE)
Molecular weight: 43000 Da (gel filtration, ultracentrifugation); 44000 Da (sedimentation equilibrium); 46000 Da (calculated from amino acid composition); 46500 Da (1 * 46500, SDS-PAGE)
Temperature optimum: 28 °C (enzyme assay at)
Thermal stability: 45 °C (20 min)
Stability: glycerol stabilizes
Storage: -20°C, protein concentration 50 mg/ml, 50% v/v glycerol, stable 3 months, loss of activity less than 50%
Cloning: gene over-expressed in Escherichia coli K12
Purification: recombinant protein from Escherichia coli

Wilson, B.L.; Mortlock, R.P. Regulation of D-xylose and D-arabitol catabolism by Aerobacter aerogenes (1973), J. Bacteriol., 113, 1404-1411.
Organisms: Klebsiella aerogenes, Klebsiella aerogenes PRL-R3
Natural substrates and products: D-arabinitol + NAD+ -> D-xylulose + NADH + H+ [Klebsiella aerogenes, Klebsiella aerogenes PRL-R3]
Cofactors: NAD+ [Klebsiella aerogenes]
Specific activity: grown on medium with D-arabinitol, specific activity of crude cell extract: 1.13-3.47 [Klebsiella aerogenes]
Temperature optimum: 25 °C (enzyme assay at) [Klebsiella aerogenes]

Fossitt, D.D.; Wood, W.A. D-Arabitol dehydrogenase (1966), Methods Enzymol., 9, 184-187.
Organisms: Klebsiella aerogenes, Klebsiella aerogenes PRL-R3
Natural substrates and products: D-arabinitol + NAD+ <=> D-xylulose + NADH + H+ [Klebsiella aerogenes, Klebsiella aerogenes PRL-R3]
Cofactors: no activity with NADPH [Klebsiella aerogenes]; NAD+ [Klebsiella aerogenes]; NADH [Klebsiella aerogenes]
KM: 0.036 mM for NADH [Klebsiella aerogenes]; 2 mM for D-xylulose [Klebsiella aerogenes]
pH optimum: 7 [Klebsiella aerogenes]
Storage: -15°C, after ammonium sulfate fractionation, pH 7.0, stable for at least one year without loss in activity, higher activity with potassium phosphate buffer than with glycine-HCl [Klebsiella aerogenes]
Purification: strain PRL-R3 [Klebsiella aerogenes]

Wood, W.A.; McDonough, M.J.; Jacobs, L.B. Ribitol and D-arabitol utilization by Aerobacter aerogenes (1961), J. Biol. Chem., 236, 2190-2195.
Organisms: Klebsiella aerogenes, Klebsiella aerogenes PRL-R3
Natural substrates and products: D-arabinitol + NAD+ <=> D-xylulose + NADH + H+ [Klebsiella aerogenes, Klebsiella aerogenes PRL-R3]
Cofactors: NAD+ [Klebsiella aerogenes]; NADH [Klebsiella aerogenes]
KM: 0.036 mM for NADH [Klebsiella aerogenes]; 1.14 mM for D-xylulose [Klebsiella aerogenes]
Specific activity: 56 µmol/min/mg [Klebsiella aerogenes]
pH optimum: 7 [Klebsiella aerogenes]
pH range: 6-8.5 (pH 6.0: about 60% of maximum activity, pH 8.5: about 60% of activity maximum) [Klebsiella aerogenes]
Storage: frozen after second calcium phosphate gel preparation, stable for 3 years [Klebsiella aerogenes]
Purification: strain PRL-R3 [Klebsiella aerogenes]

Lin, E.C.C. An inducible D-arabitol dehydrogenase from Aerobacter aerogenes (1961), J. Biol. Chem., 236, 31-36.
Organisms: Klebsiella aerogenes
Protein: strain P14 (guanine auxotroph), derived from strain 1033
Natural substrates and products: D-arabinitol + NAD+ <=> D-xylulose + NADH + H+
Substrates and products: D-mannitol + NAD+ -> D-fructose + NADH + H+
Cofactors: no activity with NADPH; NAD+; NADH
Inhibitors (-): 1,10-phenanthroline (2 mM, 37% inhibition); 2,2'-dipyridyl (2 mM, 19% inhibition); diethyldithiocarbamate (10 mM, 28% inhibition)
KM: 3.5 mM for D-arabinitol; 6.1 mM for D-mannitol
Specific activity: 7.5 µmol/min/mg
pH optimum: 9 (D-arabinitol, D-mannitol)
pH range: 7.5-10 (at pH 7.5 and 10.0 about 50% relative activity, D-arabinitol)
Thermal stability: 43 °C (half-life: 50 min); 45 °C (half-life: 7 min)
Purification: strain P14

Murray, J.S.; Wong, M.L.; Miyada, C.G.; Switchenko, A.C.; Goodman, T.C.; Wong, B. Isolation, characterization and expression of the gene that encodes D-arabinitol dehydrogenase in Candida tropicalis (1995), Gene, 155, 123-128.
Organisms: Candida tropicalis
Natural substrates and products: D-arabinitol + NAD+ -> D-ribulose + NADH + H+
Substrates and products: Galactitol + NAD+ -> ?; Xylitol + NAD+ -> ?
Cofactors: NAD+; NADH
Specific activity: 187 µmol/min/mg (of recombinant protein)
Subunits: x * 31000, SDS-PAGE; x * 30748, gene sequence
Molecular weight: 30748 Da (x * 30748, gene sequence); 31000 Da (x * 31000, SDS-PAGE)
Cloning: gene over-expressed in Escherichia coli BW31M

Hallborn, J.; Walfridsson, M.; Penttilae, M.; Keraenen, S.; Hahn-Haegerdal, B. A short-chain dehydrogenase gene from Pichia stipitis having D-arabinitol dehydrogenase activity (1995), Yeast, 11, 839-847.
Organisms: Scheffersomyces stipitis
Natural substrates and products: D-arabinitol + NAD+ -> D-ribulose + NADH + H+ (recombinant protein from Saccharomyces cerevisiae); D-arabinitol + NAD+ -> D-xylulose + NADH + H+ (D-arabitol i.e. D-arabinitol); D-arabinitol dehydrogenases (ArDH) from fungi and yeast oxidize D-arabinitol to D-ribulose, whereas bacterial ArDH oxidizes D-arabinitol to D-xylulose
Substrates and products: D-glucitol + NAD+ -> ? (recombinant protein from Saccharomyces cerevisiae and enzyme from Pichia stipitis); Galactitol + NAD+ -> ? (recombinant protein from Saccharomyces cerevisiae); Xylitol + NAD+ -> ? (recombinant protein from Saccharomyces cerevisiae and enzyme from Pichia stipitis)
Cofactors: no activity with NADPH
Metals and ions: no divalent cations are required for activity
KM: 0.2 mM for NAD+; 20 mM for D-arabinitol
Specific activity: 0.2 µmol/min/mg (D-xylulose, of recombinant protein); 0.78 µmol/min/mg; 68.25 µmol/min/mg (D-arabinitol, of recombinant protein)
Subunits: tetramer (4 * 30000, calculated from gene sequence and molecular weight of native enzyme)
Molecular weight: 30000 Da (4 * 30000, calculated from gene sequence and molecular weight of native enzyme); 110000 Da (native gradient PAGE)
Cloning: gene over-expressed in Saccharomyces cerevisiae S700

LaFayette, P.R.; Kane, P.M.; Phan, B.H.; Parrott, W.A. Arabitol dehydrogenase as a selectable marker for rice (2005), Plant Cell Rep., 24, 596-602.
Organisms: Escherichia coli, Escherichia coli C
Cloning: Oryza sativa is transformed with a plant-expression-optimized synthetic gene using Biolistic-mediated transformation. The atlD gene is integrated into the rice genome of selected plants and is inherited in a Mendelian manner [Escherichia coli]
Application: analysis (potential of using arabitol dehydrogenase from the non-virulent enteric bacterium, Escherichia colistrain C, as a plant selectable marker) [Escherichia coli]
Names used: D-arabitol dehydrogenase [Escherichia coli]

Cheng, H.; Li, Z.; Jiang, N.; Deng, Z. Cloning, purification and characterization of an NAD-dependent D-arabitol dehydrogenase from acetic acid bacterium, Acetobacter suboxydans (2009), Protein J., 28, 263-272.
Organisms: Gluconobacter oxydans
Protein: Q308C1
Substrates and products: D-arabinitol + NAD+ <=> D-xylulose + NADH + H+; D-arabitol + NAD+ <=> D-xylulose + NADH + H+ (is the optimal substrate for aArDH); D-fructose + NADH + H+ -> D-mannitol + NAD+; D-mannitol + NAD+ -> D-fructose + NADH + H+; D-sorbitol + NAD+ -> L-sorbose + NADH + H+; D-xylulose + NADH + H+ <=> D-arabitol + NAD+; ethanol + NAD+ -> acetaldehyde + NADH + H+; glycerol + NAD+ -> dihydroxyacetone + NADH + H+; meso-erythritol + NAD+ -> ? + NADH + H+; both purified native and recombinant aArDH do not accept L-arabitol as substrate; no substrate: L-arabinitol; ribitol + NAD+ -> D-ribulose + NADH + H+; xylitol + NAD+ -> D-xylulose + NADH + H+
Cofactors: NAD+ (NAD+ is preferred over NADP+); NAD+ (aArDH prefers NAD+ to NADP+ as coenzyme); NADP+; NADP+ (NAD+ is preferred over NADP+)
Metals and ions: Ba2+ (up to 200 mM, 2fold increase in activity); Ca2+ (up to 200 mM, 2fold increase in activity); not stimulatory: Mn2+, Ni2+, Mg2+
Activators (+): D-arabitol (inducer)
Inhibitors (-): Cu2+ (10 mM, complete inhibition. Activity can partly be restored by addition of EDTA); CuSO4 (inactivates aArDH activity, which is restored by 80% by addition of 100 mM EDTA at pH 8.0); Zn2+ (up to 200 mM, slight inhibition)
KM: 4.5 mM for D-arabitol; 4.5 mM for D-arabinitol (pH 8.5, 25°C); 18.5 mM for xylitol; 78.5 mM for D-mannitol; 78.5 mM for D-mannitol (pH 8.5, 25°C); 127.3 mM for D-sorbitol; 127.3 mM for D-sorbitol (pH 8.5, 25°C); 133.6 mM for glycerol; 133.6 mM for glycerol (pH 8.5, 25°C); 177.2 mM for xylitol (pH 8.5, 25°C); 242.8 mM for ribitol; 242.8 mM for ribitol (pH 8.5, 25°C)
kcat: 13.4 s-1 for ribitol; 13.4 s-1 for ribitol (pH 8.5, 25°C); 16.3 s-1 for glycerol; 16.3 s-1 for glycerol (pH 8.5, 25°C); 19.7 s-1 for D-sorbitol; 19.7 s-1 for D-sorbitol (pH 8.5, 25°C); 35.3 s-1 for D-mannitol; 35.3 s-1 for D-mannitol (pH 8.5, 25°C); 177.2 s-1 for xylitol; 177.2 s-1 for xylitol (pH 8.5, 25°C); 876 s-1 for D-arabitol; 876 s-1 for D-arabinitol (pH 8.5, 25°C)
kcat/KM: 0.06 mM-1 s-1 for ribitol (pH 8.5, 25°C); 0.12 mM-1 s-1 for glycerol (pH 8.5, 25°C); 0.15 mM-1 s-1 for D-sorbitol (pH 8.5, 25°C); 0.45 mM-1 s-1 for D-mannitol (pH 8.5, 25°C); 9.58 mM-1 s-1 for xylitol (pH 8.5, 25°C); 194.7 mM-1 s-1 for D-arabinitol (pH 8.5, 25°C)
Specific activity: 0.14 µmol/min/mg (crude extract); 0.55 µmol/min/mg (recombinant aArDH with meso-erythritol as substrate); 0.87 µmol/min/mg (recombinant aArDH with ethanol as substrate); 1.5 µmol/min/mg (recombinant aArDH with ribitol as substrate); 2.1 µmol/min/mg (recombinant aArDH with glycerol as substrate); 2.5 µmol/min/mg (recombinant aArDH with D-fructose as substrate); 2.8 µmol/min/mg (recombinant aArDH with D-sorbitol as substrate); 4.2 µmol/min/mg (recombinant aArDH with D-mannitol as substrate); 12.6 µmol/min/mg (recombinant aArDH with xylitol as substrate); 16.4 µmol/min/mg (recombinant aArDH with D-xylulose as substrate); 16.66 µmol/min/mg (119fold purified enzyme); 68.5 µmol/min/mg (pH 8.5, 25°C); 68.5 µmol/min/mg (recombinant aArDH with 100 mM D-arabitol as substrate)
Expression: up-regulated (induced by D-arabinitol)
Subunits: heterodimer (native aArDH, 2 * 28500, SDS-PAGE); homodimer (recombinant aArDH, 2 * 28500, SDS-PAGE); tetramer (4 * 28500, calculated, 4 * 28000, SDS-PAGE)
Molecular weight: 28000 Da (4 * 28500, calculated, 4 * 28000, SDS-PAGE); 28500 Da (native aArDH, 2 * 28500, SDS-PAGE); 28500 Da (recombinant aArDH, 2 * 28500, SDS-PAGE); 28500 Da (4 * 28500, calculated, 4 * 28000, SDS-PAGE); 140000 Da (gel filtration)
pH optimum: 5.5 (optimum for ketone reduction); 8.5 (optimum pH for oxidation is 8.5, with 0.7% and 5.6% of the maximum activity at pH 5.0 and 14, respectively. Optimal pH for reduction is 5.5, with 2 and 10% of the maximum activity at pH 4.5 and 8.0); 8.5 (optimum for polyol oxidation)
Temperature optimum: 30 °C (optimal temperature for oxidation is at 30°C, with 2% of the maximum activity at 50°C)
Temperature range: 30-50 °C (optimal temperature for oxidation is at 30°C, with 2% of the maximum activity at 50°C)
pI: 5.88 (isoelectric focusing); 5.9 (isoelectric focusing)
pH stability: 8.5-12 (very stable in alkaline buffer)
Storage: 4°C, 100 mM Tris/HCl buffer, 2 mM 2-mercaptoethanol, 50 days; 4°C, 100 mM Tris/HCl with 2 mM 2-mercaptoethanol for 50 days, 50% loss of activity. Addition of 2-mercaptoethanol is required
Cloning: expression in Escherichia coli; expression vector containing the ORF of aArDH under the control of T7 promoter, pET21aArDH, transformed into Escherichia coli strain BL21(DE3)
Purification: recombinant and native enzymes purified to homogeneity by ammonium sulfate precipitation and gel filtration, 119fold
Application: industry (promising method for the production of xylitol from the cheap material glucose if the aArDH gene can be introduced into yeast strains that can convert glucose to D-arabitol)
Names used: aArDH; D-xylulose-forming D-arabitol dehydrogenase

Khan, M.S.; Kanwal, B.; Nazir, S. Metabolic engineering of the chloroplast genome reveals that the yeast ArDH gene confers enhanced tolerance to salinity and drought in plants (2015), Front. Plant Sci., 6, 725.
Organisms: Saccharomyces cerevisiae
Natural substrates and products: D-ribulose + NADH + H+ -> D-arabinitol + NAD+
Cofactors: NADH
Expression: ArDH enzyme expression in tobacco chloroplasts confers tolerance to NaCl (up to 400 mM). Transgenic plants compared to wild-type survived for only 4-5 weeks on 400 mM NaCl whereas plants remain green and grow normal on concentrations up to 350 mM NaCl. A-week-old seedlings are also challenged with PEG up to 6% in the liquid medium, considering that membranes and proteins are protected under stress conditions due to accumulation of arabitol in chloroplasts. Seedlings are tolerant to 6% PEG, suggesting that ARDH enzyme maintains integrity of membranes in chloroplasts under drought conditions via metabolic engineering
Cloning: recombinant expression of the yeast enzyme in Nicotiana tabacum using the chloroplast transformation vector pMSK83 harboring aadA and ArDH genes under the control of chloroplast regulatory sequences
Application: agriculture (the gene can be expressed in agronomic plants to withstand abiotic stresses); biotechnology (the gene can be expressed in agronomic plants to withstand abiotic stresses)
Names used: arabitol dehydrogenase

Qi, X.; Zhang, H.; Magocha, T.A.; An, Y.; Yun, J.; Yang, M.; Xue, Y.; Liang, S.; Sun, W.; Cao, Z. Improved xylitol production by expressing a novel D-arabitol dehydrogenase from isolated Gluconobacter sp. JX-05 and co-biotransformation of whole cells (2017), Biores. Technol., 235, 50-58 .
Organisms: Gluconobacter sp. JX-05
Protein: A0A2K9VPX3 (isolated from a sample of vinegar residue)
Natural substrates and products: D-arabinitol + NAD+ <=> D-xylulose + NADH + H+
Substrates and products: D-arabitol + NAD+ <=> D-xylulose + NADH + H+ (best substrates in both reaction directions); D-arabitol + NADP+ <=> D-xylulose + NADPH + H+; D-mannitol + NAD+ <=> D-fructose + NADH + H+ (30.5% and 54.8% activity with D-mannitol and D-fructose compared to D-arabitol and D-xylulose, respectively); D-sorbitol + NAD+ <=> sorbose + NADH + H+ (10.3% activity with D-sorbitol compared to D-arabitol); ethanol + NAD+ -> acetaldehyde + NADH + H+ (1.9% activity with D-sorbitol compared to D-arabitol); glycerol + NAD+ -> dihydroxyacetone + NADH + H+ (6.2% activity with D-sorbitol compared to D-arabitol); meso-erythritol + NAD+ -> L-erythrose + NADH + H+ (5.3% activity with D-sorbitol compared to D-arabitol); xylitol + NAD+ <=> D-xylulose + NADH + H+ (8.8% activity with D-sorbitol compared to D-arabitol)
Cofactors: NAD+ (the enzyme harbors the NAD(P)-binding motif TGXXXGXG, preferred substrate); NADH (preferred substrate); NADP+; NADPH
KM: 0.05 mM for NAD+ (pH 8.5, 30°C, recombinant His-tagged enzyme, with NAD+); 0.21 mM for NADH (pH 5.5, 30°C, recombinant His-tagged enzyme, with NADH); 3.8 mM for D-arabitol (pH 8.5, 30°C, recombinant His-tagged enzyme, with NAD+); 28.1 mM for D-xylulose (pH 5.5, 30°C, recombinant His-tagged enzyme, with NADH)
Specific activity: 1.7 µmol/min/mg (pH 8.5, 30°C, substrates ethanol and NAD+, recombinant His-tagged enzyme); 4.7 µmol/min/mg (pH 8.5, 30°C, substrates meso-erythritol and NAD+, recombinant His-tagged enzyme); 5.5 µmol/min/mg (pH 8.5, 30°C, substrates glycerol and NAD+, recombinant His-tagged enzyme); 7.7 µmol/min/mg (pH 8.5, 30°C, substrates xylitol and NAD+, recombinant His-tagged enzyme); 9 µmol/min/mg (pH 8.5, 30°C, substrates D-sorbitol and NAD+, recombinant His-tagged enzyme); 12.6 µmol/min/mg (pH 5.5, 30°C, substrates D-fructose and NADH, recombinant His-tagged enzyme); 22.9 µmol/min/mg (pH 5.5, 30°C, substrates D-xylulose and NADH, recombinant His-tagged enzyme); 26.8 µmol/min/mg (pH 8.5, 30°C, substrates D-mannitol and NAD+, recombinant His-tagged enzyme); 87.7 µmol/min/mg (pH 8.5, 30°C, substrates D-arabitol and NAD+, recombinant His-tagged enzyme)
Function: evolution (enzyme ArDH containing a NAD(P)-binding motif TGXXX[AG]XG and a classical active site motif belongs to the short-chain dehydrogenase family); ArDH has a conserved sequence region of TGXXXGXG, in this NAD(P)-binding motif, glycine-rich region plays a critical role in the stability of this kind of domain. Conserved domain of YXXXK, a classical active site motif, accompanying with two conserved amino acids N119 and S147 in the upstream, is also found in ArDH, sequence comparisons. Structure-function analysis of ArDH, and structure homology modeling using the structure of putative polyol dehydrogenase (PDB ID 3AWD) from Gluconobacter oxydans strain DSM2343 as template, overview
Variants: in the co-biotransformation by the whole cells of recombinant Escherichia coli BL21(DE3)-ardh and BL21(DE3)-xdh strains, 26.1 g/l xylitol is produced from 30 g/l D-arabitol in 22 h with a yield 0.87 g/g. The xylitol production is increased by more than two times as compared with that of Gluconobacter sp. alone, and is improved 10.1% than that of Gluconobacter sp. mixed with Escherichia coli strain BL21(DE3)-xdh
pH optimum: 5.5 (reduction of D-xylulose with NADH, recombinant His-tagged enzyme); 8.5 (oxidation of D-arabitol with NAD+, recombinant His-tagged enzyme)
pH range: 3-7 (reduction of D-xylulose with NADH, over 80% of maximal activity within this range, recombinant His-tagged enzyme); 6-11 (oxidation of D-arabitol with NAD+, over 60% of maximal activity within this range, recombinant His-tagged enzyme)
Temperature optimum: 30 °C (both reaction directions, recombinant His-tagged enzyme)
Temperature range: 25-55 °C (oxidation and reduction activities of ArDH, over 80% of maximal activity at 24-40°C, and below 60% of maximal activity when the temperature exceeds 55°C, recombinant His-tagged enzyme)
Cloning: gene ardh, DNA and amino acid sequence determination and analysis, recombinant expression of His-tagged enzyme in Escherichia coli strain BL21(DE3)
Purification: recombinant His-tagged enzyme from Escherichia coli strain BL21(DE3) by nickel affinity chromatography and gel filtration
Names used: ArDH; D-arabitol dehydrogenase; NAD-dependent D-arabitol dehydrogenase